The Bridge-like Lipid Transfer Protein (BLTP) Family (TC 1.R.2)
============================================================

Transporter Classification Database family. Class 1: Channels/Pores; subclass 1.R: . 6 transport systems.

1.R.2.1.1  The BLTP3B protein of 1464 aas and 0 - 2 TMSs. Also called the SHIP164 protein. BLTP3B or SHIP164 is of 1464 aas and 0 - 2 TMSs. It is a tube-forming lipid transport protein which mediates the transfer of lipids between membranes at organelle contact sites and is required for retrograde trafficing of vesicle clusters in the early endocytic pathway to the Golgi complex (Otto et al. 2010). Cellular membranes differ in protein and lipid compositions as well as in the protein-lipid ratio. Progression of membranous organelles along traffic routes requires mechanisms to control bilayer lipid chemistry and their abundance relative to proteins. Structural and functional characterization of VPS13-family proteins has suggested a mechanism through which lipids can be transferred in bulk from one membrane to another at membrane contact sites, and thus independently of vesicular traffic. Hanna et al. 2022 showed that SHIP164 (UHRF1BP1L) shares structural and lipid transfer properties with these proteins and is localized on a subpopulation of vesicle clusters in the early endocytic pathway whose membrane cargo includes the cation-independent mannose- 6-phosphate receptor (MPR). Loss of SHIP164 disrupts retrograde traffic of these organelles to the Golgi complex. These findings raise the possibility that bulk transfer of lipids to endocytic membranes may play a role in their traffic (Hanna et al. 2022).
Example: BLTP3B of Homo sapiens
Substrates: lipid
Protein: BLTP3B (A0JNW5) - Bridge-like lipid transfer protein family member 3B - Homo sapiens (Human) - Cytoplasm

1.R.2.1.2  Bridge-like lipid transfer protein family member 3A, BLTP3A, of 1440 aas and 0 - 2 TMSs.
Example: BLTP3A of Homo sapiens
Substrates: lipid
Protein: BLTP3A (Q6BDS2) - Bridge-like lipid transfer protein family member 3A - Homo sapiens (Human) - 1 TMS - Late endosome

1.R.2.1.3  Intermembrane lipid transfer protein Vps13A; Vacuolar protein sorting-associated protein 13A of 3373 aas. The Vps13-like protein BLTP2 is pro-survival and regulates phosphatidylethanolamine levels in the plasma membrane to maintain its fluidity and function (Banerjee et al. 2024).
Example: Vps13A of Dictyostelium discoideum
Substrates: lipid
Protein: vps13A (Q54LB8) - Intermembrane lipid transfer protein vps13A - Dictyostelium discoideum (Social amoeba) - Membrane / Peripheral membrane protein

1.R.2.1.4  Intermembrane lipid transfer protein, VPS13B, of 4022 aas. Mediates the transfer of lipids between membranes at organelle contact sites and binds phosphatidylinositol 3-phosphate. It functions as a tethering factor in the slow endocytic recycling pathway, to assist traffic between early and recycling endosomes (Koike and Jahn 2019, Duplomb et al. 2014, Lee et al. 2020). It is involved in the transport of proacrosomal vesicles to the nuclear dense lamina (NDL) during spermatid development, and plays a role in the assembly of the Golgi apparatus, possibly by mediating trafficking to the Golgi membrane (Seifert et al. 2011). It plays a role in the development of the nervous system, and may be required for neuron projection development (Seifert et al. 2015, Lee et al. 2020). The pathologic mechanism underlying the expansion of the neurodevelopmental spectrum in Cohen syndrome (CS) due to mutations in VPS13B, highlight the importance of Golgi and Golgi-membrane-related proteins in the development of neurodevelopmental syndromes associated with early-onset non-channelopathy epilepsy (AbdelAleem et al. 2023). Variants can cause neurodevelopmental disorders (Afridi et al. 2024).
Example: VPS13B of Homo sapiens
Protein: VPS13B (q7z7g8) - Homo sapiens

1.R.2.1.5  Intermembrane lipid transfer protein, Vps13, of 3321 aas, also called vacuolar protein sorting-associated protein 13.
Example: Vps13 of Drosophila melanogaster (fruit fly)
Substrates: lipid
Protein: Vps13 (A1Z713) - Intermembrane lipid transfer protein Vps13 - Drosophila melanogaster (Fruit fly) - Late endosome membrane / Peripheral membrane protein

1.R.2.1.6  The chorcin (VPS13A) protein of 3174 aas and possibly several central TMSs. See family description for details of its function. The N-terminal region shows appreciable sequence similarity with members of the APT family (TC#9.A.15). Erythroid differentiation is dependent on interactions of VPS13A with XK at the plasma membrane of K562 cells (Amos et al. 2023).
Example: Chorcin of Homo sapiens
Substrates: lipid
Protein: VPS13A (Q96RL7) - Intermembrane lipid transfer protein VPS13A - Homo sapiens (Human) - Mitochondrion outer membrane / Peripheral membrane protein